Azobenzene
KEGG compound C19334

Properties:
Formula: C12H10N2
Exact mass: 182.0844
Mol weight: 182.22

Cross-references:
CAS: 103-33-3
PubChem: 124490006
